SF3B (SF3B [nucleoplasm])
Signalling relations curated in SPIKE. Organism: Homo sapiens.
Generated from Reactome SF3B__nucleoplasm_1

Complex with members: SF3B3, SF3B1, SF3B2, SF3B4, SF3B5
Member of: U12 snRNP (complex)